Organism: Caenorhabditis elegans

Components:
1. ced-4 (Cell death protein 4, UniProt P30429)
2. ced-3 (Cell death protein 3, UniProt P42573)
3. mac-1 (Protein mac-1, UniProt Q9NAG4)

EC: 3.4.22.60
Evidence: physical interaction evidence used in manual assertion (ECO:0000353); intact:EBI-16587378
References: PMID 10101135, PMID 10737940

Complex: ced-3-ced-4-mac-1 complex
Complex Portal accession: CPX-1358

Complex plays a role in programmed cell death (apoptosis), preventing ced-4 and caspase ced-3-mediated apoptosis.

Properties: mac-1 contains ATP oligomerization domains which may mimic ced-4 molecules in the assembling complex and by incorporating into complex, prevent associated caspases from getting into close proximity, thus interfering with ced-4 function.

Gene Ontology: caspase complex (GO:0008303); negative regulation of execution phase of apoptosis (GO:1900118)